MNXR182261: 2-hydroxy-1,4-benzoxazin-3-one monooxygenase

Reaction: NADH + 2-hydroxy-2H-1,4-benzoxazin-3(4H)-one + H(+) + O2 = DIBOA + NAD(+) + H2O
Mass and charge balanced.
EC numbers: 1.14.13.140 (Transferred entry: 1.14.14.110)

The same reaction in each source database:
- ModelSEED rxn37274 (2-hydroxy-1,4-benzoxazin-3-one monooxygenase; RXN-6684.c.metaexp.NAD_NADH): NADH + O2 + H+ + HBOA = H2O + NAD + DIBOA
